Operon: cfa
Organism: Escherichia coli K-12 MG1655
Source: RegulonDB 14.5
Location: 1741413-1742561, forward strand
Promoter sequences: the transcription start is the capital letter

Genes in order:
1. cfa (b1661): cyclopropane fatty acyl phospholipid synthase

Transcription units:
- cfa, from promoter cfap (sigma38), start -212 from cfa, sequence tacttaggctgctaacaaaattttgttgtatgattgaaattagcggcctatactaatttcGagttgttaaagctacgataa; activated by ppGpp, ArrS, RydC; repressed by CpxQ. Strong evidence, PMID 8022273, 15716429, 18331469, 16420371, 11244055.
- cfa, from promoter cfap1 (sigma70), start -212 from cfa, sequence tacttaggctgctaacaaaattttgttgtatgattgaaattagcggcctatactaatttcGagttgttaaagctacgataa; activated by RydC, ArrS; repressed by CpxQ. Strong evidence, PMID 8022273, 15716429, 18331469, 16420371, 11244055.
- cfa, from promoter cfap2 (sigma38), start -34 from cfa, sequence agactcgcggttttttctgcgagatttctcacaaagcccaaaaagcgtctacgctgttttAaggttctgatcaccgaccag. Strong evidence, PMID 8022273, 15716429, 18331469, 16420371, 11244055.
